Pathway: dTTP biosynthesis
Organism: Lactobacillus delbrueckii subsp. bulgaricus (strain ATCC BAA-365 / Lb-18)

Class: Pyrimidine metabolism

Member: Thymidylate synthase, gene thyA (LBUL_0720), UniProt Q04B29, EC 2.1.1.45
  dUMP + (6R)-5,10-methylene-5,6,7,8-tetrahydrofolate = 7,8-dihydrofolate + dTMP [RHEA:12104]
  Location: Cytoplasm
  Function: Catalyzes the reductive methylation of 2'-deoxyuridine-5'-monophosphate (dUMP) to 2'-deoxythymidine-5'-monophosphate (dTMP) while utilizing 5,10-methylenetetrahydrofolate (mTHF) as the methyl donor and reductant in the reaction, yielding dihydrofolate (DHF) as a by-product. This enzymatic reaction provides an intracellular de novo source of dTMP, an essential precursor for DNA biosynthesis.
  Evidence for the pathway: by sequence model
